STE20 subfamily
Class: enzyme

Members:
1. mitogen-activated protein kinase kinase kinase 19: MAP3K19 (mitogen-activated protein kinase kinase kinase 19)